TUSC2 (tumor suppressor candidate 2)
Signalling relations curated in SPIKE. Organism: Homo sapiens.

Upstream: MIR93 inhibits (-) TUSC2 by mrna stability [Du 2009, PMID 19671678]
Upstream: MIR197 inhibits (-) TUSC2 by mrna stability [Du 2009, PMID 19671678]
Upstream: MIR378A inhibits (-) TUSC2 by mrna stability [Lee 2007, PMID 18077375]
Upstream: MIR98 inhibits (-) TUSC2 by mrna stability [Du 2009, PMID 19671678]
Interacts with: LRBA (Y2H) [PMID 17145710, 17353931]; HSPA4L (Y2H) [PMID 17145710, 17353931]; ADGRG6 (IP) [PMID 17353931]; SGO2 (Y2H) [PMID 17145710, 17353931]